Regulog: FMN - Chlorobiales
Species: Chlorobiales
Database: RegPrecise 3
Biological process: Riboflavin biosynthesis
Effector: Flavin mononucleotide
Regulator family: RF00050
Regulator type: RNA regulatory element
Genomes: Chlorobium limicola DSM 245 (1 genes); Chloroherpeton thalassium ATCC 35110 (1 genes)

Regulated gene orthologs, most conserved first:
- ribB (3,4-dihydroxy-2-butanone 4-phosphate synthase (EC 4.1.99.12)): 2 of 2 genomes (Clim_0178, Ctha_0748)
